RBM26 (Homo sapiens): relations recorded in Comparative Toxicogenomics Database
Pathway Commons computed the links between genes from records about chemicals. Many just mean that two genes share a chemical or a treatment in the cited papers.

RBM26 has its expression controlled by NOG [PMID 27188386].
RBM26 has its state changed by ABCB1 [PMID 25728017, 28903495]; ALAD [PMID 16341691, 19515364, 20510440, 28903495, 30025905, 30081045]; ALDH2 [PMID 28212632, 28903495]; BACH1 [PMID 28903495, 36096218]; GCLM [PMID 25728017, 28903495]; GSTT1 [PMID 25728017, 28903495]; HECTD4 [PMID 28212632, 28903495]; MT2A [PMID 22005883, 28903495]; MYL2 [PMID 28212632, 28903495]; OGA; SLC11A2 [PMID 25483413, 28903495]; SLC4A7 [PMID 17687451, 28903495]; STIM1 [PMID 24953315, 28903495]; TRPC1 [PMID 24953315, 28903495]; VDR [PMID 19515364, 20692022, 23433214, 28903495].
RBM26 is affected by 1-chloro-2,4-dinitrobenzene; Aflatoxin B2 alpha [PMID 30157460]; FR900359 [PMID 37730182]; aflatoxin B1 [PMID 27153756]; aristolochic acid A [PMID 33212167]; benzo[a]pyrene [PMID 30157460]; benzo[a]pyrene diol epoxide I [PMID 19150397]; bisphenol A [PMID 37567409]; cadmium atom [PMID 35301059]; caffeine [PMID 35688186]; cisplatin [PMID 27594783]; clothianidin [PMID 31626844]; coumarin [PMID 35688186]; dorsomorphin [PMID 27188386]; doxorubicin [PMID 29803840]; enzyme inhibitor [PMID 23301498]; formaldehyde [PMID 27905399]; geldanamycin [PMID 26705709]; ivermectin [PMID 32959892]; ketoconazole [PMID 36621641]; lead(0) [PMID 28903495]; methotrexate [PMID 24449571]; methylmercury chloride [PMID 28001369]; paracetamol [PMID 21420995, 22230336, 33387578]; perfluorooctane-1-sulfonic acid [PMID 27153767].
RBM26 is affected by ribonucleotide; rotenone [PMID 29955902]; sodium arsenite [PMID 30528433]; temozolomide [PMID 31758290]; thimerosal [PMID 27188386]; trichostatin A [PMID 24935251, 26272509, 27188386]; valproic acid [PMID 23179753, 24383497, 26272509, 27188386, 28001369, 29154799]; vorinostat [PMID 27188386].